MNXR179129: riboflavin synthase

Reaction: 2 6,7-dimethyl-8-(1-D-ribityl)lumazine (MNXM1364402) = riboflavin (MNXM270) + 4-(1-D-Ribitylamino)-5-aminouracil (MNXM737104)
Not balanced or not checked.
Compounds:
- 6,7-dimethyl-8-(1-D-ribityl)lumazine (MNXM1364402; chebi:58201), C13H17N4O6, charge -1, SMILES CC1=C(C)N(C[C@H](O)[C@H](O)[C@H](O)CO)C2=NC(=O)[N-]C(=O)C2=N1
- riboflavin (MNXM270; chebi:57986), C17H19N4O6, charge -1, SMILES CC1=C(C)C=C2C(=C1)N=C1C(=O)[N-]C(=O)N=C1N2C[C@H](O)[C@H](O)[C@H](O)CO
- 4-(1-D-Ribitylamino)-5-aminouracil (MNXM737104; seedM:cpd29668)
EC numbers: 2.5.1.9 (riboflavin synthase)

The same reaction in each source database:
- ModelSEED rxn30057 (riboflavin synthase; RBFSb): H+ + 2 6-7-Dimethyl-8--1-D-ribityllumazine = Riboflavin + 4-(1-D-Ribitylamino)-5-aminouracil
- ModelSEED rxn35476 (riboflavin synthase; R_RIBFS): H+ + 2 6-7-Dimethyl-8--1-D-ribityllumazine = Riboflavin + 4-(1-D-Ribitylamino)-5-aminouracil
